Data on one enzyme class from the literature (BRENDA)
Reaction and mechanism in Methanobacterium formicicum: formate + oxidized coenzyme F420 = CO2 + reduced coenzyme F420 (the enzyme is specific for the si face hydride transfer to C5 of coenzyme F420. While catalysis probably occurs by hydride transfer from formate to the enzyme to generate an enzyme-H2 species and then by hydride transfer back out to F420, the formate-derived hydrogen exchanges with solvent protons before transfer back out to coenzyme F420. The kinetics of hydride transfer from formate reveals that this step is not rate determining) [Schauer 1986a]
Natural substrates and products in Methanobacterium formicicum: formate + oxidized coenzyme F420 -> CO2 + reduced coenzyme F420 [Schauer 1986a]
Substrates and products in Methanobacterium formicicum: formate + oxidized methyl viologen -> CO2 + reduced methyl viologen (the enzyme is specific for the si face hydride transfer to C5 of coenzyme F420) [Schauer 1986a]; formate + FAD -> CO2 + FADH2 (specific activity 5.4fold lower than for the reaction with coenzyme F420. Vmax /Km is 11fold as compared to reaction with coenzyme F420) [Schauer 1982]; formate + FMN -> CO2 + FMNH2 (specific activity 9.1fold lower than for the reaction with coenzyme F420. Vmax /Km is 6.4fold as compared to reaction with coenzyme F420) [Schauer 1982]; formate + oxidized coenzyme F420 -> CO2 + reduced coenzyme F420 (no activity with NAD+ or NADP*) [Schauer 1982]; formate + oxidized coenzyme F420 -> CO2 + reduced coenzyme F420 [Schauer 1983, Schauer 1986b, Baron 1989]; formate + oxidized methyl viologen -> CO2 + reduced methyl viologen [Schauer 1983, Baron 1989]
Cofactors in Methanobacterium formicicum: FAD (prosthetic group, Km: 0.013 mM) [Schauer 1986a]; FAD (the enzyme contains noncovalently bound FAD that is required for coenzyme F420-dependent activity. Neither flavin mononucleotide nor FADH2 can replace FAD) [Schauer 1983]; FAD (nonheme iron-sulfur flavoprotein, contains 1 FAD molecule. Reduction of the enzyme facilitates dissociation of FAD, and the FAD-depleted enzyme is unable to reduce coenzyme F420. Preincubation of the FAD-depleted enzyme with FAD restores coenzyme F420-dependent activity) [Schauer 1986b]; molybdopterin (denaturation of the enzyme releases a molybdopterin cofactor, the enzyme contains 1 mol of molybdenum) [Schauer 1986b]; FAD (FAD stimulates activity about 1.3fold in the presence of coenzyme F420 but can not replace coenzyme F420) [Baron 1989]
Metals and ions in Methanobacterium formicicum: Molybdenum (the purified enzyme contains 0.0074 mM of molybdenum per g of protein) [Schauer 1982]; Iron (nonheme iron-sulfur flavoprotein, contains 20.24 iron) [Schauer 1986b]; Zn2+ (contains 2 Zn2+) [Schauer 1986b]
Inhibitors (-) in Methanobacterium formicicum: 1,10-phenanthroline (5 mM, 33% inhibition) [Schauer 1982]; 2,2'-dipyridyl (5 mM, 87% inhibition) [Schauer 1982]; azide [Schauer 1982]; cyanide [Schauer 1982]
Ki in Methanobacterium formicicum: 0.006 mM for cyanide (pH 7.5, temperature not specified in the publication) [Schauer 1982]; 0.039 mM for azide (pH 7.5, temperature not specified in the publication) [Schauer 1982]
KM in Methanobacterium formicicum: 0.009 mM for formate (pH 7.5, temperature not specified in the publication, substrate: deuterioformate) [Schauer 1986a]; 0.012 mM for formate (pH 7.5, temperature not specified in the publication, substrate: protioformate) [Schauer 1986a]; 0.006 mM for oxidized coenzyme F420 (pH 7.5, temperature not specified in the publication) [Schauer 1982]; 0.013 mM for FMN (pH 7.5, temperature not specified in the publication) [Schauer 1982]; 0.025 mM for FAD (pH 7.5, temperature not specified in the publication) [Schauer 1982]
Specific activity in Methanobacterium formicicum: 0.0009 µmol/min/mg (substrate: FMN, pH 7.5, temperature not specified in the publication) [Schauer 1982]; 0.0016 µmol/min/mg (substrate: FAD, pH 7.5, temperature not specified in the publication) [Schauer 1982]; 0.0082 µmol/min/mg (substrate: oxidized coenzyme F420, pH 7.5, temperature not specified in the publication) [Schauer 1982]; 0.059 µmol/min/mg (substrate: oxidized methyl viologen, pH 7.5, temperature not specified in the publication) [Schauer 1982]; 36.2 µmol/min/mg (substrate: coenzyme F420, pH and temperature not specified in the publication) [Schauer 1986b]; 447 µmol/min/mg (substrate: methyl viologen, pH and temperature not specified in the publication) [Schauer 1986b]
Subunits in Methanobacterium formicicum: dimer (1 * 85000 (alpha-subunit) + 1 * 53000 (beta-subunit), SDS-PAGE) [Schauer 1986b]
Molecular weight in Methanobacterium formicicum: 288000 Da (gel filtration) [Schauer 1982]; 53000 Da (1 * 85000 (alpha-subunit) + 1 * 53000 (beta-subunit), SDS-PAGE) [Schauer 1986b]; 85000 Da (1 * 85000 (alpha-subunit) + 1 * 53000 (beta-subunit), SDS-PAGE) [Schauer 1986b]; 176000 Da (gel filtration) [Schauer 1986b]
pH optimum in Methanobacterium formicicum: 7.5 (assay at) [Schauer 1986a, Baron 1989]; 7.9 (assayed with coenzyme F420) [Schauer 1982]
pH range in Methanobacterium formicicum: 7.3-8.3 (pH 7.3: about 40% of maximal activity, pH 8.3: about 70% of maximal activity) [Schauer 1982]
Temperature optimum in Methanobacterium formicicum: 55 °C [Schauer 1982]; 35 °C (assay at) [Baron 1989]
Stability in Methanobacterium formicicum: azide, FAD, glycerol, and 2-mercaptoethanol stabilize during purification [Schauer 1986b]
Oxidation stability in Methanobacterium formicicum: the enzyme is extremely sensitive to oxygen. The exposure of crude cell-free extract to 101.3 kPa (1 atm) of air results in rapid loss of activity. The removal of air by vacuum degassing with O2-free N2 and the addition of 1 mM sodium dithionite does not restore activity.Sodium azide (10 mM) partially protected the against inactivation by air [Schauer 1982]
Purification in Methanobacterium formicicum: partial [Schauer 1983]
Natural substrates and products in Methanococcus maripaludis: formate + oxidized coenzyme F420 -> CO2 + reduced coenzyme F420 (a key enzyme for formate-dependent H2 production) [Lupa 2008]; formate + oxidized coenzyme F420 -> CO2 + reduced coenzyme F420 [Costa 2013]
Substrates and products in Methanococcus maripaludis: formate + oxidized methyl viologen -> CO2 + reduced methyl viologen [Lupa 2008]
Cofactors in Methanococcus maripaludis: coenzyme F420 [Costa 2013]
Function in Methanococcus maripaludis: malfunction (H2 production and growth are severely reduced in a mutant containing a deletion of the gene encoding the Fdh1 isozyme, indicating that it was the primary Fdh. In contrast, a mutant containing a deletion of the gene encoding the Fdh2 isozyme possesses near-wild-type activities, indicating that this isozyme does not play a major role) [Lupa 2008]; physiological function (a key enzyme for formate-dependent H2 production) [Lupa 2008]
Natural substrates and products in Methanobrevibacter ruminantium: formate + oxidized coenzyme F420 -> CO2 + reduced coenzyme F420 (reduced coenzyme F420 obtained from the formate dehydrogenase can be further linked to the formation of hydrogen via the F420-dependent hydrogenase reaction) [Tzing 1975]
Substrates and products in Methanobrevibacter ruminantium: formate + oxidized benzyl viologen -> CO2 + reduced benzyl viologen [Tzing 1975]; formate + oxidized coenzyme F420 -> CO2 + reduced coenzyme F420 [Tzing 1975]; formate + oxidized methyl viologen -> CO2 + reduced methyl viologen [Tzing 1975]
KM in Methanobrevibacter ruminantium: 0.83 mM for formate (pH 8.0, temperature not specified in the publication) [Tzing 1975]
Specific activity in Methanobrevibacter ruminantium: 0.1-1 µmol/min/mg (substrate: coenzyme F420, pH 8.0, temperature not specified in the publication) [Tzing 1975]
pH optimum in Methanobrevibacter ruminantium: 8 (adssay at) [Tzing 1975]
Natural substrates and products in Methanococcus vannielii: formate + oxidized coenzyme F420 -> CO2 + reduced coenzyme F420 [Jones 1980]
Substrates and products in Methanococcus vannielii: formate + 2,3,5-triphenyltetrazoIium chloride -> CO2 + ? [Jones 1980]; formate + oxidized coenzyme F420 -> CO2 + reduced coenzyme F420 (i.e. 8-hydroxy-5-deazaflavin) [Jones 1980]
pH optimum in Methanococcus vannielii: 8.5 (assay) [Jones 1980]
Temperature optimum in Methanococcus vannielii: 50 °C (assay) [Jones 1980]
Natural substrates and products in Methanococcus vannielii DSM 1224: formate + oxidized coenzyme F420 -> CO2 + reduced coenzyme F420 [Jones 1980]
Substrates and products in Methanococcus vannielii DSM 1224: formate + 2,3,5-triphenyltetrazoIium chloride -> CO2 + ? [Jones 1980]; formate + oxidized coenzyme F420 -> CO2 + reduced coenzyme F420 (i.e. 8-hydroxy-5-deazaflavin) [Jones 1980]
Substrates and products in Methanobacterium formicicum DSM 2639: formate + oxidized coenzyme F420 -> CO2 + reduced coenzyme F420 [Schauer 1986b]

Enzyme: EC 1.17.98.3: formate dehydrogenase (coenzyme F420).
Synonyms: coenzyme F420 reducing formate dehydrogenase, coenzyme F420-dependent formate dehydrogenase, coenzyme F420-reducing formate dehydrogenase, EC 1.2.99.9, FDH, FDH1, Fdh2
BRENDA pathways: methanogenesis from CO2
Protein in Methanobacterium formicicum: studied in [Schauer 1986a, Schauer 1982, Schauer 1983, Schauer 1986b, Baron 1989]
Names used in Methanobacterium formicicum: coenzyme F420 reducing formate dehydrogenase [Schauer 1986a]; coenzyme F420-dependent formate dehydrogenase [Schauer 1986b]; coenzyme F420-reducing formate dehydrogenase [Baron 1989]
Protein in Methanococcus maripaludis: studied in [Lupa 2008, Costa 2013]; fdhA2 (Q877E3), fdhB2 (Q877C5), fdhA1 (Q877E4), fdhB1 (Q877C6) (fdhA2 (Q877E3), fdhB2 (Q877C5): Q877E3: alpha subunit fdhA2, Q877C5: beta subunit fdhB2, the Methanococcus maripaludis genome contains two gene clusters important for formate utilization. Phylogenetic analysis suggests that the two formate dehydrogenase gene sets arise from duplication events within the methanococcal lineage. The first gene cluster encodes homologs of formate dehydrogenase (FdhA1) and (FdhB1) subunits and a putative formate transporter (FdhC) as well as a carbonic anhydrase analog. The second gene cluster encodes only FdhA2 and FdhB2 homologs. Mutants lacking either fdhA gene exhibit a partial growth defect on formate, whereas a double mutant is completely unable to grow on formate as a sole methanogenic substrate; fdhA1 (Q877E4), fdhB1 (Q877C6): Q877E4: alpha subunit fdhA1, Q877C6: beta subunit fdhB1, the Methanococcus maripaludis genome contains two gene clusters important for formate utilization. Phylogenetic analysis suggests that the two formate dehydrogenase gene sets arise from duplication events within the methanococcal lineage. The first gene cluster encodes homologs of formate dehydrogenase (FdhA1) and (FdhB1) subunits and a putative formate transporter (FdhC) as well as a carbonic anhydrase analog. The second gene cluster encodes only FdhA2 and FdhB2 homologs. Mutants lacking either fdhA gene exhibit a partial growth defect on formate, whereas a double mutant is completely unable to grow on formate as a sole methanogenic substrate) [Wood 2003]
Names used in Methanococcus maripaludis: FDH [Lupa 2008]; FDH1 (isoform) [Costa 2013]; Fdh2 (isoform) [Costa 2013]
Protein in Methanobrevibacter ruminantium: studied in [Tzing 1975]
Protein in Methanococcus vannielii: studied in [Jones 1980]
Protein in Methanococcus vannielii DSM 1224: studied in [Jones 1980]
Protein in Methanobacterium formicicum DSM 2639: studied in [Schauer 1986b]

References:
[Lupa 2008] Lupa, B.; Hendrickson, E.L.; Leigh, J.A.; Whitman, W.B. Formate-dependent H2 production by the mesophilic methanogen Methanococcus maripaludis (2008), Appl. Environ. Microbiol., 74, 6584-6590.
[Schauer 1986a] Schauer, N.L.; Ferry, J.G.; Honek, J.F.; Orme-Johnson, W.H.; Walsh, C. Mechanistic studies of the coenzyme F420 reducing formate dehydrogenase from Methanobacterium formicicum (1986), Biochemistry, 25, :7163-7168.
[Tzing 1975] Tzing, S.F.; Bryant, M.P.; Wolfe, R.S. Factor 420-dependent pyridine nucleotide-linked formate metabolism of Methanobacterium ruminantium (1975), J. Bacteriol., 121, 192-196.
[Schauer 1982] Schauer, N.L.; Ferry, J.G. Properties of formate dehydrogenase in Methanobacterium formicicum (1982), J. Bacteriol., 150, 1-7.
[Schauer 1983] Schauer, N.L.; Ferry, J.G. FAD requirement for the reduction of coenzyme F420 by formate dehydrogenase from Methanobacterium formicicum (1983), J. Bacteriol., 155, 467-472.
[Schauer 1986b] Schauer, N.L.; Ferry, J.G. Composition of the coenzyme F420-dependent formate dehydrogenase from Methanobacterium formicicum (1986), J. Bacteriol., 165, 405-411.
[Baron 1989] Baron, S.F.; Ferry, J.G. Reconstitution and properties of a coenzyme F420-mediated formate hydrogenlyase system in Methanobacterium formicicum (1989), J. Bacteriol., 171, 3854-3859.
[Wood 2003] Wood, G.E.; Haydock, A.K.; Leigh, J.A. Function and regulation of the formate dehydrogenase genes of the methanogenic archaeon Methanococcus maripaludis (2003), J. Bacteriol., 185, 2548-2554.
[Jones 1980] Jones, J.B.; Stadtman, T.C. Reconstitution of a formate-NADP+ oxidoreductase from formate dehydrogenase and a 5-deazaflavin-linked NADP+ reductase isolated from Methanococcus vannielii (1980), J. Biol. Chem., 255, 1049-1053.
[Costa 2013] Costa, K.C.; Yoon, S.H.; Pan, M.; Burn, J.A.; Baliga, N.S.; Leigh, J.A. Effects of H2 and formate on growth yield and regulation of methanogenesis in Methanococcus maripaludis (2013), J. Bacteriol., 195, 1456-1462.